Data on one enzyme class from the literature (BRENDA) (part 7 of 23)

Substrates and products (continued):
- N6-PhEt-ATP-gamma-S + adenosine kinase 1 -> ? (gene locus At3g09820); Arabidopsis thaliana [Harashima 2016]
- N6-PhEt-ATP-gamma-S + aldehyde dehydrogenase 7B4 -> ? (gene locus At1g54100); Arabidopsis thaliana [Harashima 2016]
- N6-PhEt-ATP-gamma-S + annexin 1 -> ? (gene locus At1g35720); Arabidopsis thaliana [Harashima 2016]
- N6-PhEt-ATP-gamma-S + aquaporin interactor -> ? (gene locus At4g38220); Arabidopsis thaliana [Harashima 2016]
- N6-PhEt-ATP-gamma-S + beta glucosidase 18 -> ? (gene locus At1g52400); Arabidopsis thaliana [Harashima 2016]
- N6-PhEt-ATP-gamma-S + fructose-bisphosphate aldolase 2 -> ? (gene locus At4g38970); Arabidopsis thaliana [Harashima 2016]
- N6-PhEt-ATP-gamma-S + glyceraldehyde-3-phosphate dehydrogenase C2 -> ? (gene locus At1g13440); Arabidopsis thaliana [Harashima 2016]
- N6-PhEt-ATP-gamma-S + heat shock protein 70 -> ? (gene locus At3g09440); Arabidopsis thaliana [Harashima 2016]
- N6-PhEt-ATP-gamma-S + isopropylmalate dehydrogenase 1 -> ? (gene locus At5g14200); Arabidopsis thaliana [Harashima 2016]
- N6-PhEt-ATP-gamma-S + low expression of osmotically responsive genes 2 -> ? (gene locus At2g36530); Arabidopsis thaliana [Harashima 2016]
- N6-PhEt-ATP-gamma-S + mitochondrial malate dehydrogenase 1 -> ? (gene locus At1g53240); Arabidopsis thaliana [Harashima 2016]
- N6-PhEt-ATP-gamma-S + NAD(P)-binding Rossmann-fold superfamily protein -> ? (gene locus At5g19440); Arabidopsis thaliana [Harashima 2016]
- N6-PhEt-ATP-gamma-S + pfkB-like carbohydrate kinase family protein -> ? (gene locus At2g31390); Arabidopsis thaliana [Harashima 2016]
- N6-PhEt-ATP-gamma-S + pfkB-like carbohydrate kinase family protein -> ? (gene locus At5g51830); Arabidopsis thaliana [Harashima 2016]
- N6-PhEt-ATP-gamma-S + proline iminopeptidase -> ? (gene locus At2g14260); Arabidopsis thaliana [Harashima 2016]
- N6-PhEt-ATP-gamma-S + retinoblastoma related 1 protein -> ?; Arabidopsis thaliana [Harashima 2016]
- N6-PhEt-ATP-gamma-S + Rubisco activase -> ? (gene locus At2g39730); Arabidopsis thaliana [Harashima 2016]
- N6-PhEt-ATP-gamma-S + Sku5 similar 1 -> ? (gene locus At4g25240); Arabidopsis thaliana [Harashima 2016]
- N6-PhEt-ATP-gamma-S + TatD related DNase -> ? (gene locus At3g52390); Arabidopsis thaliana [Harashima 2016]
- N6-PhEt-ATP-gamma-S + thioglucoside glucohydrolase 1 -> ? (gene locus At5g26000); Arabidopsis thaliana [Harashima 2016]

Cofactors:
- Pho85 associates with 10 Pho85 cyclins; Saccharomyces cerevisiae [Huang 2007]
- determination of cyclin specificity of Cdk1 during cell cycle and with different enzyme substrates, overview; Saccharomyces cerevisiae [Loog 2005]
- viral K-cyclin has a much longer half-life compared to cellular cyclins because it lacks the PEST degradation sequence, the viral K-cyclin can substitute the cellular cyclins in binding to the cellular CDKs, which is important for the virus development; Homo sapiens [Van Dross 2005]
- ATP; eukaryota, Mammalia, Homo sapiens, Mus musculus, Rattus norvegicus, Saccharomyces cerevisiae, Drosophila melanogaster, Sus scrofa, Canis lupus familiaris, Caenorhabditis elegans, Doryteuthis pealeii, Danio rerio, Xenopus laevis, Aspergillus nidulans, Chlorocebus aethiops, Helianthus tuberosus, Plasmodium falciparum, Marthasterias glacialis, Gallus gallus, Zea mays, Arabidopsis thaliana, Ostreococcus tauri, Asteroidea [MacKintosh 1994, Hunter 1995, Kemp 1994, Johnson 1996, Bain 2003, Takahashi 2003, Hamdane 2003, Darios 2005, Shelton 2004, Lambourne 2005, Zhu 2000, Bukczynska 2004, Li 2003a, Li 2004, Sachs 2003, Kesavapany 2004, Yang 2004, Andres 2004, Zong 2005, D'Angiolella 2003, Dou 2003, Li 2003b, Harwell 2004, Habran 2005, Vax 2003]
- ATP; further papers [Freeman 2003, Woodard 2003, VanderWel 2005, Brana 2005, Lu 2005, Van Dross 2005, Wei 2005, Zhu 2005, Rideout 2003, Davido 2003, Sanchez 2003, Sanchez 2004, Pic-Taylor 2004, Narayanan 2005, Zhen 2004, Hahn 2005, Hisanaga 2003, Gompel 2004, Gutierrez 2005, Vanstraelen 2004, Corellou 2005, Fu 2004, Watanabe 2005, Lim 2005, Gu 2007]
- ATP; further papers [Liu 2008, Chen 2008a, Bartova 2008, Kanungo 2009, Lin 2009, Chen 2009, Leitch 2009, Ali 2009, Uchiyama 2010, Jhou 2009, Bonvini 2009, Kim 2009, Chan 2010, Hao 2009, Tan 2010, Mairet-Coello 2009, Errico 2010, Malmstroem 2012, Aggarwal 2010, Leitch 2012, Ngompaza-Diarra 2012, Moshe 2011, Cuomo 2011, Hisanaga 2010, Rovnak 2012]
- ATP; further papers [Menoyo 2013, Hizli 2013, Gaamouche 2010, Abreu 2013, Liberal 2012, Chen 2013]
- ATP (ATP binding pocket structure, the pocket is a cleft located at the interface between two domains, involvd residues, overview); Homo sapiens [Furet 2003]
- ATP (binding at the active site between the C- and N-terminal enzyme domains); Homo sapiens [Bartova 2005]
- ATP (dependent on); eukaryota [Adams 2001]
- ATP (mutant Cdk1-as1 has an enlarged ATP binding site); Saccharomyces cerevisiae [Loog 2005]
- ATP (the binding site is a deep pocket lined by hydrophobic residues, enzyme affinity of cdk2 for ATP is not influenced by phosphorylation of the activation loop); eukaryota [Adams Joseph 2003]
- cyclin; Rattus norvegicus, Homo sapiens, Saccharomyces cerevisiae, Mus musculus, Danio rerio, Arabidopsis thaliana [Avraham 2007, Yamasaki 2007, Liu 2008, Lee 2008, Chen 2008a, Meuer 2007, Peng 2008, Sen 2008, Taniguchi 2007, Saito 2007, Anne 2007, Paoletti 2008, Amin 2008, Cheung 2008, Sanchez 2007, Kono 2008, Sabo 2008, Lewis 2008, Costoya 2008, BRENDA reference 695204, Kanungo 2009, Lin 2009, Chen 2009, Uchiyama 2010, Jhou 2009]
- cyclin; further papers [Bonvini 2009, Kim 2009, Chan 2010, Hao 2009, Wang 2008b, Tan 2010]
- cyclin (active CDK-cyclin oscillates during the cell cycle); eukaryota [Yang 2004]
- cyclin (dependent on); Rattus norvegicus [Hsiao 2008]
- cyclin (dependent on as regulatory subunit); Homo sapiens [Bukczynska 2004]
- cyclin (regulatory subunit of CDK); Mus musculus, Homo sapiens, Rattus norvegicus [Andres 2004]
- cyclin (regulatory subunit of the CDK); Homo sapiens [Watanabe 2005]
- cyclin A; Homo sapiens [Bartova 2005, De Vivo 2007]
- cyclin A (cofactor of CDK2); Homo sapiens [Marchetti 2007, Leitch 2009]
- cyclin A (competes with cyclin E isoforms); Homo sapiens [Harwell 2004]
- cyclin A (complexes with CDKA); Ostreococcus tauri [Corellou 2005]
- cyclin A (full activation of CDK2 requires both binding of cyclin A or cyclin E and phosphorylation of residue T160 in the activation segment (also known as the T-loop) by the CDK-activating kinase); Homo sapiens [Bartova 2008]
- cyclin A (in complex with CDK2); Homo sapiens [Anderson 2008]
- cyclin A (is required as regulatory subunit of CDK2 in cell cycle S, M, and G1 phases); Homo sapiens [Vax 2003]
- cyclin A (regulatory subunit of Cdk2); Homo sapiens [VanderWel 2005, Brana 2005, Narayanan 2005]
- cyclin A (required regulatory subunit of CDKs); Homo sapiens [Van Dross 2005]
- cyclin A cyclin A–cyclin-dependent enzyme. Phosphorylation of elongation factor 2 on Ser595 by the cyclin A-dependent enzyme directly stimulates phosphorylation of elongation factor 2 by elongation factor 2 kinase on Thr56; Homo sapiens [Hizli 2013]
- cyclin B; Homo sapiens [Chen 2007, North 2007]
- cyclin B (cofactor of CDK1); Homo sapiens [Leitch 2009]
- cyclin B (complexes with CDKA and CDKB); Ostreococcus tauri [Corellou 2005]
- cyclin B (interacts with and activates Cdc2/Cdk1); Mus musculus, Homo sapiens, Rattus norvegicus [Hisanaga 2003]
- cyclin B (is required as regulatory subunit of CDK2 in cell cycle G2 and M phases); Homo sapiens [Vax 2003]
- cyclin B (regulatory subunit cyclin B and catalytic subunit Cdk1, HCMV-infection leads to accumulation of active cyclin B in cells due to increased synthesis and reduced degradation); Homo sapiens [Sanchez 2003]
- cyclin B (regulatory subunit of CDK1); Marthasterias glacialis, Homo sapiens [Brana 2005, Lu 2005, Gompel 2004]
- cyclin B (regulatory subunit of CDKA,1); Arabidopsis thaliana [Vanstraelen 2004]
- cyclin B (stabilizing regulatory subunit of Cdk1); Homo sapiens, Xenopus laevis [D'Angiolella 2003]
- cyclin B1 (required regulatory subunit of CDKs); Homo sapiens [Van Dross 2005]
- cyclin B2 (i.e. Clb2); Saccharomyces cerevisiae [Loog 2005]
- cyclin B5 (i.e. Clb5, specificity mechanism, overview); Saccharomyces cerevisiae [Loog 2005]
- cyclin C (cofactor of CDK3); Homo sapiens [Leitch 2009]
- cyclin Clb5; Saccharomyces cerevisiae [Ikui 2007]
- cyclin Clb6; Saccharomyces cerevisiae [Ikui 2007]
- cyclin D; Nicotiana tabacum [Harashima 2007]
- cyclin D (cofactor of CDK4 and CDK6); Homo sapiens [Leitch 2009]
- cyclin D (in complex with CDK4); Homo sapiens [Anderson 2008]
- cyclin D (is required as regulatory subunit of CDK4); Homo sapiens [Vax 2003]
- cyclin D (required regulatory subunit of CDKs); Homo sapiens [Van Dross 2005]
- cyclin D1 (cofactor of CDK4); Homo sapiens [Ali 2009]
- cyclin D1 (regulatory subunit of CDK6, activates); Homo sapiens [Lim 2005]
- cyclin D1 (regulatory subunit of CDKs, SwissProt-ID Q8GVE0); Helianthus tuberosus [Freeman 2003]
- cyclin D1 (regulatory subunit of Cdk2); Homo sapiens [VanderWel 2005]

Enzyme: EC 2.7.11.22: cyclin-dependent kinase.

References:
[MacKintosh 1994] MacKintosh, C.; MacKintosh, R.W. Inhibitors of protein kinases and phosphatases (1994), Trends Biochem. Sci., 19, 444-448.
[Hunter 1995] Hunter, T. Protein kinases and phosphatases: the yin and yang of protein phosphorylation and signaling (1995), Cell, 80, 225-236.
[Kemp 1994] Kemp, B.E.; Parker, M.W.; Hu, S.; Tiganis, T.; House, C. Substrate and pseudosubstrate interactions with protein kinases: determinants of specificity (1994), Trends Biochem. Sci., 19, 440-444.
[Johnson 1996] Johnson, L.N.; Noble, M.E.M.; Owen, D.J. Active and inactive protein kinases: structural basis for regulation (1996), Cell, 85, 149-158.
[Adams Joseph 2003] Adams Joseph, A. Activation loop phosphorylation and catalysis in protein kinases: is there functional evidence for the autoinhibitor model? (2003), Biochemistry, 42, 601-607.
[Adams 2001] Adams, J.A. Kinetic and catalytic mechanisms of protein kinases (2001), Chem. Rev., 101, 2271-2290.
[Bain 2003] Bain, J.; McLauchlan, H.; Elliott, M.; Cohen, P. The specificities of protein kinase inhibitors: an update (2003), Biochem. J., 371, 199-204.
[Takahashi 2003] Takahashi, S.; Saito, T.; Hisanaga, S.; Pant, H.C.; Kulkarni, A.B. Tau phosphorylation by cyclin-dependent kinase 5/p39 during brain development reduces its affinity for microtubules (2003), J. Biol. Chem., 278, 10506-10515.
[Hamdane 2003] Hamdane, M.; Sambo, A.V.; Delobel, P.; Begard, S.; Violleau, A.; Delacourte, A.; Bertrand, P.; Benavides, J.; Buee, L. Mitotic-like tau phosphorylation by p25-Cdk5 kinase complex (2003), J. Biol. Chem., 278, 34026-34034.
[Darios 2005] Darios, F.; Muriel, M.P.; Khondiker, M.E.; Brice, A.; Ruberg, M. Neurotoxic calcium transfer from endoplasmic reticulum to mitochondria is regulated by cyclin-dependent kinase 5-dependent phosphorylation of tau (2005), J. Neurosci., 25, 4159-4168.
[Shelton 2004] Shelton, S.B.; Krishnamurthy, P.; Johnson, G.V. Effects of cyclin-dependent kinase-5 activity on apoptosis and tau phosphorylation in immortalized mouse brain cortical cells (2004), J. Neurosci. Res., 76, 110-120.
[Lambourne 2005] Lambourne, S.L.; Sellers, L.A.; Bush, T.G.; Choudhury, S.K.; Emson, P.C.; Suh, Y.H.; Wilkinson, L.S. Increased tau phosphorylation on mitogen-activated protein kinase consensus sites and cognitive decline in transgenic models for Alzheimer's disease and FTDP-17: evidence for distinct molecular processes underlying tau abnormalities (2005), Mol. Cell. Biol., 25, 278-293.
[Zhu 2000] Zhu, H.; Klemic, J.F.; Chang, S.; Bertone, P.; Casamayor, A.; Klemic, K.G.; Smith, D.; Gerstein, M.; Reed, M.A.; Snyder, M. Analysis of yeast protein kinases using protein chips (2000), Nat. Genet., 26, 283-289.
[Bukczynska 2004] Bukczynska, P.; Klingler-Hoffmann, M.; Mitchelhill, K.I.; Lam, M.H.C.; Ciccomancini, M.; Tonks, N.K.; Sarcevic, B.; Kemp, B.E.; Tiganis, T. The T-cell protein tyrosine phosphatase is phosphorylated on Ser-304 by cyclin-dependent protein kinases in mitosis (2004), Biochem. J., 380, 939-949.
[Li 2003a] Li, J.; Joo, S.H.; Tsai, M.D. An NF-kappaB-specific inhibitor, IkappaBalpha, binds to and inhibits cyclin-dependent kinase 4 (2003), Biochemistry, 42, 13476-13483.
[Li 2004] Li, J.; Melvin, W.S.; Tsai, M.D.; Muscarella, P. The nuclear protein p34SEI-1 regulates the kinase activity of cyclin-dependent kinase 4 in a concentration-dependent manner (2004), Biochemistry, 43, 4394-4399.
[Sachs 2003] Sachs, N.A.; Vaillancourt, R.R. Cyclin-dependent kinase 11p110 activity in the absence of CK2 (2003), Biochim. Biophys. Acta, 1624, 98-108.
[Kesavapany 2004] Kesavapany, S.; Li, B.S.; Amin, N.; Zheng, Y.L.; Grant, P.; Pant, H.C. Neuronal cyclin-dependent kinase 5: role in nervous system function and its specific inhibition by the Cdk5 inhibitory peptide (2004), Biochim. Biophys. Acta, 1697, 143-153.
[Yang 2004] Yang, L.; MacLellan, W.R.; Han, Z.; Weiss, J.N.; Qu, Z. Multisite phosphorylation and network dynamics of cyclin-dependent kinase signaling in the eukaryotic cell cycle (2004), Biophys. J., 86, 3432-3443.
[Andres 2004] Andres, V. Control of vascular cell proliferation and migration by cyclin-dependent kinase signalling: new perspectives and therapeutic potential (2004), Cardiovasc. Res., 63, 11-21.
[Furet 2003] Furet, P. X-ray crystallographic studies of CDK2, a basis for cyclin-dependent kinase inhibitor design in anti-cancer drug research (2003), Curr. Med. Chem. Anticancer Agents, 3, 15-23.
[Zong 2005] Zong, H.; Li, Z.; Liu, L.; Hong, Y.; Yun, X.; Jiang, J.; Chi, Y.; Wang, H.; Shen, X.; Hu, Y.; Niu, Z.; Gu, J. Cyclin-dependent kinase 11(p58) interacts with HBO1 and enhances its histone acetyltransferase activity (2005), FEBS Lett., 579, 3579-3588.
[D'Angiolella 2003] D'Angiolella, V.; Mari, C.; Nocera, D.; Rametti, L.; Grieco, D. The spindle checkpoint requires cyclin-dependent kinase activity (2003), Genes Dev., 17, 2520-2525.
[Dou 2003] Dou, X.; Wu, D.; An, W.; Davies, J.; Hashmi, S.B.; Ukil, L.; Osmani, S.A. The PHOA and PHOB cyclin-dependent kinases perform an essential function in Aspergillus nidulans (2003), Genetics, 165, 1105-1115.
[Li 2003b] Li, B.S.; Ma, W.; Jaffe, H.; Zheng, Y.; Takahashi, S.; Zhang, L.; Kulkarni, A.B.; Pant, H.C. Cyclin-dependent kinase-5 is involved in neuregulin-dependent activation of phosphatidylinositol 3-kinase and Akt activity mediating neuronal survival (2003), J. Biol. Chem., 278, 35702-35709.
[Harwell 2004] Harwell, R.M.; Mull, B.B.; Porter, D.C.; Keyomarsi, K. Activation of cyclin-dependent kinase 2 by full length and low molecular weight forms of cyclin E in breast cancer cells (2004), J. Biol. Chem., 279, 12695-12705.
[Habran 2005] Habran, L.; Bontems, S.; Di Valentin, E.; Sadzot-Delvaux, C.; Piette, J. Varicella-Zoster Virus IE63 Protein Phosphorylation by Roscovitine-sensitive Cyclin-dependent Kinases Modulates Its Cellular Localization and Activity (2005), J. Biol. Chem., 280, 29135-29143.
[Vax 2003] Vax, V.V.; Bibi, R.; Diaz-Cano, S.; Gueorguiev, M.; Kola, B.; Borboli, N.; Bressac-de Paillerets, B.; Walker, G.J.; Dedov, II; Grossman, A.B.; Korbonits, M. Activating point mutations in cyclin-dependent kinase 4 are not seen in sporadic pituitary adenomas, insulinomas or Leydig cell tumours (2003), J. Endocrinol., 178, 301-310.
[Freeman 2003] Freeman, D.; Riou-Khamlichi, C.; Oakenfull, E.A.; Murray, J.A. Isolation, characterization and expression of cyclin and cyclin-dependent kinase genes in Jerusalem artichoke (Helianthus tuberosus L.) (2003), J. Exp. Bot., 54, 303-308.
[Woodard 2003] Woodard, C.L.; Li, Z.; Kathcart, A.K.; Terrell, J.; Gerena, L.; Lopez-Sanchez, M.; Kyle, D.E.; Bhattacharjee, A.K.; Nichols, D.A.; Ellis, W.; Prigge, S.T.; Geyer, J.A.; Waters, N.C. Oxindole-based compounds are selective inhibitors of Plasmodium falciparum cyclin dependent protein kinases (2003), J. Med. Chem., 46, 3877-3882.
[VanderWel 2005] VanderWel, S.N.; Harvey, P.J.; McNamara, D.J.; Repine, J.T.; Keller, P.R.; Quin, J.3rd.; Booth, R.J.; Elliott, W.L.; Dobrusin, E.M.; Fry, D.W.; Toogood, P.L. Pyrido[2,3-d]pyrimidin-7-ones as specific inhibitors of cyclin-dependent kinase 4 (2005), J. Med. Chem., 48, 2371-2387.
[Brana 2005] Brana, M.F.; Cacho, M.; Garcia, M.L.; Mayoral, E.P.; Lopez, B.; de Pascual-Teresa, B.; Ramos, A.; Acero, N.; Llinares, F.; Munoz-Mingarro, D.; Lozach, O.; Meijer, L. Pyrazolo[3,4-c]pyridazines as novel and selective inhibitors of cyclin-dependent kinases (2005), J. Med. Chem., 48, 6843-6854.
[Lu 2005] Lu, H.; Chang, D.J.; Baratte, B.; Meijer, L.; Schulze-Gahmen, U. Crystal structure of a human cyclin-dependent kinase 6 complex with a flavonol inhibitor, fisetin (2005), J. Med. Chem., 48, 737-743.
[Van Dross 2005] Van Dross, R.; Yao, S.; Asad, S.; Westlake, G.; Mays, D.J.; Barquero, L.; Duell, S.; Pietenpol, J.A.; Browning, P.J. Constitutively active K-cyclin/cdk6 kinase in Kaposi sarcoma-associated herpesvirus-infected cells (2005), J. Natl. Cancer Inst., 97, 656-666.
[Wei 2005] Wei, F.Y.; Tomizawa, K.; Ohshima, T.; Asada, A.; Saito, T.; Nguyen, C.; Bibb, J.A.; Ishiguro, K.; Kulkarni, A.B.; Pant, H.C.; Mikoshiba, K.; Matsui, H.; Hisanaga, S. Control of cyclin-dependent kinase 5 (Cdk5) activity by glutamatergic regulation of p35 stability (2005), J. Neurochem., 93, 502-512.
[Zhu 2005] Zhu, Y.S.; Saito, T.; Asada, A.; Maekawa, S.; Hisanaga, S. Activation of latent cyclin-dependent kinase 5 (Cdk5)-p35 complexes by membrane dissociation (2005), J. Neurochem., 94, 1535-1545.
[Rideout 2003] Rideout, H.J.; Wang, Q.; Park, D.S.; Stefanis, L. Cyclin-dependent kinase activity is required for apoptotic death but not inclusion formation in cortical neurons after proteasomal inhibition (2003), J. Neurosci., 23, 1237-1245.
[Davido 2003] Davido, D.J.; Von Zagorski, W.F.; Maul, G.G.; Schaffer, P.A. The differential requirement for cyclin-dependent kinase activities distinguishes two functions of herpes simplex virus type 1 ICP0 (2003), J. Virol., 77, 12603-12616.
[Sanchez 2003] Sanchez, V.; McElroy, A.K.; Spector, D.H. Mechanisms governing maintenance of Cdk1/cyclin B1 kinase activity in cells infected with human cytomegalovirus (2003), J. Virol., 77, 13214-13224.
[Sanchez 2004] Sanchez, V.; McElroy, A.K.; Yen, J.; Tamrakar, S.; Clark, C.L.; Schwartz, R.A.; Spector, D.H. Cyclin-dependent kinase activity is required at early times for accurate processing and accumulation of the human cytomegalovirus UL122-123 and UL37 immediate-early transcripts and at later times for virus production (2004), J. Virol., 78, 11219-11232.
[Pic-Taylor 2004] Pic-Taylor, A.; Darieva, Z.; Morgan, B.A.; Sharrocks, A.D. Regulation of cell cycle-specific gene expression through cyclin-dependent kinase-mediated phosphorylation of the forkhead transcription factor Fkh2p (2004), Mol. Cell. Biol., 24, 10036-10046.
[Narayanan 2005] Narayanan, R.; Adigun, A.A.; Edwards, D.P.; Weigel, N.L. Cyclin-dependent kinase activity is required for progesterone receptor function: novel role for cyclin A/Cdk2 as a progesterone receptor coactivator (2005), Mol. Cell. Biol., 25, 264-277.
[Zhen 2004] Zhen, X.; Goswami, S.; Abdali, S.A.; Gil, M.; Bakshi, K.; Friedman, E. Regulation of cyclin-dependent kinase 5 and calcium/calmodulin-dependent protein kinase II by phosphatidylinositol-linked dopamine receptor in rat brain (2004), Mol. Pharmacol., 66, 1500-1507.
[Loog 2005] Loog, M.; Morgan, D.O. Cyclin specificity in the phosphorylation of cyclin-dependent kinase substrates (2005), Nature, 434, 104-108.
[Hahn 2005] Hahn, C.M.; Kleinholz, H.; Koester, M.P.; Grieser, S.; Thelen, K.; Pollerberg, G.E. Role of cyclin-dependent kinase 5 and its activator P35 in local axon and growth cone stabilization (2005), Neuroscience, 134, 449-465.
[Hisanaga 2003] Hisanaga, S.; Saito, T. The regulation of cyclin-dependent kinase 5 activity through the metabolism of p35 or p39 Cdk5 activator (2003), Neurosignals, 12, 221-229.
[Gompel 2004] Gompel, M.; Soulie, C.; Ceballos-Picot, I.; Meijer, L. Expression and activity of cyclin-dependent kinases and glycogen synthase kinase-3 during NT2 neuronal differentiation (2004), Neurosignals, 13, 134-143.
[Gutierrez 2005] Gutierrez, R.; Quiroz-Figueroa, F.; Vazquez-Ramos, J.M. Maize cyclin D2 expression, associated kinase activity, and effect of phytohormones during germination (2005), Plant Cell Physiol., 46, 166-173.
[Vanstraelen 2004] Vanstraelen, M.; Torres Acosta, J.A.; De Veylder, L.; Inze, D.; Geelen, D. A plant-specific subclass of C-terminal kinesins contains a conserved a-type cyclin-dependent kinase site implicated in folding and dimerization (2004), Plant Physiol., 135, 1417-1429.
[Corellou 2005] Corellou, F.; Camasses, A.; Ligat, L.; Peaucellier, G.; Bouget, F.Y. Atypical regulation of a green lineage-specific B-type cyclin-dependent kinase (2005), Plant Physiol., 138, 1627-1636.
[Fu 2004] Fu, A.K.; Fu, W.Y.; Ng, A.K.; Chien, W.W.; Ng, Y.P.; Wang, J.H.; Ip, N.Y. Cyclin-dependent kinase 5 phosphorylates signal transducer and activator of transcription 3 and regulates its transcriptional activity (2004), Proc. Natl. Acad. Sci. USA, 101, 6728-6733.
[Watanabe 2005] Watanabe, N.; Arai, H.; Iwasaki, J.i.; Shiina, M.; Ogata, K.; Hunter, T.; Osada, H. Cyclin-dependent kinase (CDK) phosphorylation destabilizes somatic wee1 via multiple pathways (2005), Proc. Natl. Acad. Sci. USA, 102, 11663-11668.
[Lim 2005] Lim, J.T.; Mansukhani, M.; Weinstein, I.B. Cyclin-dependent kinase 6 associates with the androgen receptor and enhances its transcriptional activity in prostate cancer cells (2005), Proc. Natl. Acad. Sci. USA, 102, 5156-5161.
[Bartova 2005] Bartova, I.; Otyepka, M.; Kriz, Z.; Koca, J. The mechanism of inhibition of the cyclin-dependent kinase-2 as revealed by the molecular dynamics study on the complex CDK2 with the peptide substrate HHASPRK (2005), Protein Sci., 14, 445-451.
[Gu 2007] Gu, J.; Bourne, P.E. Identifying allosteric fluctuation transitions between different protein conformational states as applied to cyclin dependent kinase 2 (2007), BMC Bioinformatics, 8, 45.
[Ikui 2007] Ikui, A.E.; Archambault, V.; Drapkin, B.J.; Campbell, V.; Cross, F.R. Cyclin and cyclin-dependent kinase substrate requirements for preventing rereplication reveal the need for concomitant activation and inhibition (2007), Genetics, 175, 1011-1022.
[Avraham 2007] Avraham, E.; Rott, R.; Liani, E.; Szargel, R.; Engelender, S. Phosphorylation of Parkin by the cyclin-dependent kinase 5 at the linker region modulates its ubiquitin-ligase activity and aggregation (2007), J. Biol. Chem., 282, 12842-12850.
[Yamasaki 2007] Yamasaki, F.; Zhang, D.; Bartholomeusz, C.; Sudo, T.; Hortobagyi, G.N.; Kurisu, K.; Ueno, N.T. Sensitivity of breast cancer cells to erlotinib depends on cyclin-dependent kinase 2 activity (2007), Mol. Cancer Ther., 6, 2168-2177.
[Harashima 2007] Harashima, H.; Shinmyo, A.; Sekine, M. Phosphorylation of threonine 161 in plant cyclin-dependent kinase A is required for cell division by activation of its associated kinase (2007), Plant J., 52, 435-448.
[Liu 2008] Liu, M.; Choi, S.; Cuny, G.D.; Ding, K.; Dobson, B.C.; Glicksman, M.A.; Auerbach, K.; Stein, R.L. Kinetic studies of Cdk5/p25 kinase: phosphorylation of tau and complex inhibition by two prototype inhibitors (2008), Biochemistry, 47, 8367-8377.
[Chen 2007] Chen, S.; Chen, L.; Le, N.T.; Zhao, C.; Sidduri, A.; Lou, J.P.; Michoud, C.; Portland, L.; Jackson, N.; Liu, J.J.; Konzelmann, F.; Chi, F.; Tovar, C.; Xiang, Q.; Chen, Y.; Wen, Y.; Vassilev, L.T. Synthesis and activity of quinolinyl-methylene-thiazolinones as potent and selective cyclin-dependent kinase 1 inhibitors (2007), Bioorg. Med. Chem. Lett., 17, 2134-2138.
[Lee 2008] Lee, J.; Choi, H.; Kim, K.H.; Jeong, S.; Park, J.W.; Baek, C.S.; Lee, S.H. Synthesis and biological evaluation of 3,5-diaminoindazoles as cyclin-dependent kinase inhibitors (2008), Bioorg. Med. Chem. Lett., 18, 2292-2295.
[Anderson 2008] Anderson, M.; Andrews, D.M.; Barker, A.J.; Brassington, C.A.; Breed, J.; Byth, K.F.; Culshaw, J.D.; Finlay, M.R.; Fisher, E.; McMiken, H.H.; Green, C.P.; Heaton, D.W.; Nash, I.A.; Newcombe, N.J.; Oakes, S.E.; Pauptit, R.A.; Roberts, A.; Stanway, J.J.; Thomas, A.P.; Tucker, J.A.; Walker, M.; Weir, H.M. Imidazoles: SAR and development of a potent class of cyclin-dependent kinase inhibitors (2008), Bioorg. Med. Chem. Lett., 18, 5487-5492.
[Chen 2008a] Chen, X.; Huang, T.; Zhang, J.; Song, J.; Chen, L.; Zhu, Y. Involvement of calpain and p25 of CDK5 pathway in ginsenoside Rb1s attenuation of beta-amyloid peptide25-35-induced tau hyperphosphorylation in cortical neurons (2008), Brain Res., 1200, 99-106.
[Meuer 2007] Meuer, K.; Suppanz, I.E.; Lingor, P.; Planchamp, V.; Goericke, B.; Fichtner, L.; Braus, G.H.; Dietz, G.P.; Jakobs, S.; Baehr, M.; Weishaupt, J.H. Cyclin-dependent kinase 5 is an upstream regulator of mitochondrial fission during neuronal apoptosis (2007), Cell Death Differ., 14, 651-661.
[De Vivo 2007] De Vivo, M.; Cavalli, A.; Carloni, P.; Recanatini, M. Computational study of the phosphoryl transfer catalyzed by a cyclin-dependent kinase (2007), Chemistry, 13, 8437-8444.
[Peng 2008] Peng, Y.; Weisman, L.S. The cyclin-dependent kinase Cdk1 directly regulates vacuole inheritance (2008), Dev. Cell, 15, 478-485.
[Sen 2008] Sen, A.; Thom, M.; Nikolic, M.; Sisodiya, S.M. The potential role of cyclin-dependent kinase 5 in focal cortical dysplasia (2008), Dev. Neurosci., 30, 96-104.
[North 2007] North, B.J.; Verdin, E. Mitotic regulation of SIRT2 by cyclin-dependent kinase 1-dependent phosphorylation (2007), J. Biol. Chem., 282, 19546-19555.
[Taniguchi 2007] Taniguchi, M.; Taoka, M.; Itakura, M.; Asada, A.; Saito, T.; Kinoshita, M.; Takahashi, M.; Isobe, T.; Hisanaga, S. Phosphorylation of adult type Sept5 (CDCrel-1) by cyclin-dependent kinase 5 inhibits interaction with syntaxin-1 (2007), J. Biol. Chem., 282, 7869-7876.
[Saito 2007] Saito, T.; Konno, T.; Hosokawa, T.; Asada, A.; Ishiguro, K.; Hisanaga, S. p25/cyclin-dependent kinase 5 promotes the progression of cell death in nucleus of endoplasmic reticulum-stressed neurons (2007), J. Neurochem., 102, 133-140.
[Anne 2007] Anne, S.L.; Saudou, F.; Humbert, S. Phosphorylation of huntingtin by cyclin-dependent kinase 5 is induced by DNA damage and regulates wild-type and mutant huntingtin toxicity in neurons (2007), J. Neurosci., 27, 7318-7328.
[Paoletti 2008] Paoletti, P.; Vila, I.; Rife, M.; Lizcano, J.M.; Alberch, J.; Gines, S. Dopaminergic and glutamatergic signaling crosstalk in Huntingtons disease neurodegeneration: the role of p25/cyclin-dependent kinase 5 (2008), J. Neurosci., 28, 10090-10101.
[Amin 2008] Amin, N.D.; Zheng, Y.L.; Kesavapany, S.; Kanungo, J.; Guszczynski, T.; Sihag, R.K.; Rudrabhatla, P.; Albers, W.; Grant, P.; Pant, H.C. Cyclin-dependent kinase 5 phosphorylation of human septin SEPT5 (hCDCrel-1) modulates exocytosis (2008), J. Neurosci., 28, 3631-3643.
[Cheung 2008] Cheung, Z.H.; Gong, K.; Ip, N.Y. Cyclin-dependent kinase 5 supports neuronal survival through phosphorylation of Bcl-2 (2008), J. Neurosci., 28, 4872-4877.
[Hsiao 2008] Hsiao, Y.H.; Chen, P.S.; Yeh, S.H.; Lin, C.H.; Gean, P.W. N-acetylcysteine prevents beta-amyloid toxicity by a stimulatory effect on p35/cyclin-dependent kinase 5 activity in cultured cortical neurons (2008), J. Neurosci. Res., 86, 2685-2695.
[Sanchez 2007] Sanchez, V.; Mahr, J.A.; Orazio, N.I.; Spector, D.H. Nuclear export of the human cytomegalovirus tegument protein pp65 requires cyclin-dependent kinase activity and the Crm1 exporter (2007), J. Virol., 81, 11730-11736.
[Kono 2008] Kono, K.; Nogami, S.; Abe, M.; Nishizawa, M.; Morishita, S.; Pellman, D.; Ohya, Y. G1/S cyclin-dependent kinase regulates small GTPase Rho1p through phosphorylation of RhoGEF Tus1p in Saccharomyces cerevisiae (2008), Mol. Biol. Cell, 19, 1763-1771.
[Sabo 2008] Sabo, A.; Lusic, M.; Cereseto, A.; Giacca, M. Acetylation of conserved lysines in the catalytic core of cyclin-dependent kinase 9 inhibits kinase activity and regulates transcription (2008), Mol. Cell. Biol., 28, 2201-2212.
[Lewis 2008] Lewis, A.E.; Rusten, M.; Hoivik, E.A.; Vikse, E.L.; Hansson, M.L.; Wallberg, A.E.; Bakke, M. Phosphorylation of steroidogenic factor 1 is mediated by cyclin-dependent kinase 7 (2008), Mol. Endocrinol., 22, 91-104.
[Huang 2007] Huang, D.; Friesen, H.; Andrews, B. Pho85, a multifunctional cyclin-dependent protein kinase in budding yeast (2007), Mol. Microbiol., 66, 303-314.
[Costoya 2008] Costoya, J.A.; Hobbs, R.M.; Pandolfi, P.P. Cyclin-dependent kinase antagonizes promyelocytic leukemia zinc-finger through phosphorylation (2008), Oncogene, 27, 3789-3796.
[Marchetti 2007] Marchetti, F.; Sayle, K.L.; Bentley, J.; Clegg, W.; Curtin, N.J.; Endicott, J.A.; Golding, B.T.; Griffin, R.J.; Haggerty, K.; Harrington, R.W.; Mesguiche, V.; Newell, D.R.; Noble, M.E.; Parsons, R.J.; Pratt, D.J.; Wang, L.Z.; Hardcastle, I.R. Structure-based design of 2-arylamino-4-cyclohexylmethoxy-5-nitroso-6-aminopyrimidine inhibitors of cyclin-dependent kinase 2 (2007), Org. Biomol. Chem., 5, 1577-1585.
[Bartova 2008] Bartova, I.; Koca, J.; Otyepka, M. Functional flexibility of human cyclin-dependent kinase-2 and its evolutionary conservation (2008), Protein Sci., 17, 22-33.
[BRENDA reference 695204] BRENDA reference 695204 
[Kanungo 2009] Kanungo, J.; Zheng, Y.L.; Amin, N.D.; Kaur, S.; Ramchandran, R.; Pant, H.C. Specific inhibition of cyclin-dependent kinase 5 activity induces motor neuron development in vivo (2009), Biochem. Biophys. Res. Commun., 386, 263-267.
[Lin 2009] Lin, H.; Hu, G.X.; Dong, L.; Dong, Q.; Mukai, M.; Chen, B.B.; Holsberger, D.R.; Sottas, C.M.; Cooke, P.S.; Lian, Q.Q.; Li, X.K.; Ge, R.S. Increased proliferation but decreased steroidogenic capacity in Leydig cells from mice lacking cyclin-dependent kinase inhibitor 1B (2009), Biol. Reprod., 80, 1232-1238.
[Chen 2009] Chen, R.; Wierda, W.G.; Chubb, S.; Hawtin, R.E.; Fox, J.A.; Keating, M.J.; Gandhi, V.; Plunkett, W. Mechanism of action of SNS-032, a novel cyclin-dependent kinase inhibitor, in chronic lymphocytic leukemia (2009), Blood, 113, 4637-4645.
[Leitch 2009] Leitch, A.E.; Haslett, C.; Rossi, A.G. Cyclin-dependent kinase inhibitor drugs as potential novel anti-inflammatory and pro-resolution agents (2009), Br. J. Pharmacol., 158, 1004-1016.
[Ali 2009] Ali, S.; Heathcote, D.A.; Kroll, S.H.; Jogalekar, A.S.; Scheiper, B.; Patel, H.; Brackow, J.; Siwicka, A.; Fuchter, M.J.; Periyasamy, M.; Tolhurst, R.S.; Kanneganti, S.K.; Snyder, J.P.; Liotta, D.C.; Aboagye, E.O.; Barrett, A.G.; Coombes, R.C. The development of a selective cyclin-dependent kinase inhibitor that shows antitumor activity (2009), Cancer Res., 69, 6208-6215.
[Uchiyama 2010] Uchiyama, H.; Sowa, Y.; Wakada, M.; Yogosawa, M.; Nakanishi, R.; Horinaka, M.; Shimazaki, C.; Taniwaki, M.; Sakai, T. Cyclin-dependent kinase inhibitor SU9516 enhances sensitivity to methotrexate in human T-cell leukemia Jurkat cells (2010), Cancer Sci., 101, 728-734.
[Jhou 2009] Jhou, R.S.; Sun, K.H.; Sun, G.H.; Wang, H.H.; Chang, C.I.; Huang, H.C.; Lu, S.Y.; Tang, S.J. Inhibition of cyclin-dependent kinases by olomoucine and roscovitine reduces lipopolysaccharide-induced inflammatory responses via down-regulation of nuclear factor kappaB (2009), Cell Prolif., 42, 141-149.
[Bonvini 2009] Bonvini, P.; Zorzi, E.; Mussolin, L.; Monaco, G.; Pigazzi, M.; Basso, G.; Rosolen, A. The effect of the cyclin-dependent kinase inhibitor flavopiridol on anaplastic large cell lymphoma cells and relationship with NPM-ALK kinase expression and activity (2009), Haematologica, 94, 944-955.
[Kim 2009] Kim, H.S.; Lee, W.J.; Lee, S.W.; Chae, H.W.; Kim, D.H.; Oh, Y. Insulin-like growth factor binding protein-3 induces G1 cell cycle arrest with inhibition of cyclin-dependent kinase 2 and 4 in MCF-7 human breast cancer C´cells (2009), Horm. Metab. Res., 42, 165-172.
[Chan 2010] Chan, K.C.; Ho, H.H.; Peng, C.H.; Lan, K.P.; Lin, M.C.; Chen, H.M.; Wang, C.J. Polyphenol-rich extract from mulberry leaf inhibits vascular smooth muscle cell proliferation involving upregulation of p53 and inhibition of cyclin-dependent kinase (2010), J. Agric. Food Chem., 58, 2536-2542.
[Hao 2009] Hao, Y.; Pan, D.; Zhang, M.; Xu, J.; Li, L.; Wei, J.; Wang, X. The neuroprotective effects of cyclin-dependent kinase-5 inhibition in mice with Niemann-Pick disease type C (2009), J. Huazhong Univ. Sci. Technol. Med. Sci., 29, 324-329.
[Wang 2008b] Wang, H.; Zhou, Y.; Bird, D.A.; Fowke, L.C. Functions, regulation and cellular localization of plant cyclin-dependent kinase inhibitors (2008), J. Microsc., 231, 234-246.
[Tan 2010] Tan, V.B.; Zhang, B.; Lim, K.M.; Tay, T.E. Explaining the inhibition of cyclin-dependent kinase 5 by peptides derived from p25 with molecular dynamics simulations and MM-PBSA (2010), J. Mol. Model., 16, 1-8.
[Mairet-Coello 2009] Mairet-Coello, G.; Tury, A.; DiCicco-Bloom, E. Insulin-like growth factor-1 promotes G1/S cell cycle progression through bidirectional regulation of cyclins and cyclin-dependent kinase inhibitors via the phosphatidylinositol 3-kinase/Akt pathway in developing rat cerebral cortex (2009), J. Neurosci., 29, 775-788.
[Errico 2010] Errico, A.; Deshmukh, K.; Tanaka, Y.; Pozniakovsky, A.; Hunt, T. Identification of substrates for cyclin dependent kinases (2010), Adv. Enzyme Regul., 50, 375-399.
[Malmstroem 2012] Malmstroem, J.; Viklund, J.; Slivo, C.; Costa, A.; Maudet, M.; Sandelin, C.; Hiller, G.; Olsson, L.L.; Aagaard, A.; Geschwindner, S.; Xue, Y.; Vasaenge, M. Synthesis and structure-activity relationship of 4-(1,3-benzothiazol-2-yl)-thiophene-2-sulfonamides as cyclin-dependent kinase 5 (cdk5)/p25 inhibitors (2012), Bioorg. Med. Chem. Lett., 22, 5919-5923.
[Aggarwal 2010] Aggarwal, P.; Vaites, L.P.; Kim, J.K.; Mellert, H.; Gurung, B.; Nakagawa, H.; Herlyn, M.; Hua, X.; Rustgi, A.K.; McMahon, S.B.; Diehl, J.A. Nuclear cyclin D1/CDK4 kinase regulates CUL4 expression and triggers neoplastic growth via activation of the PRMT5 methyltransferase (2010), Cancer Cell, 18, 329-340.
[Leitch 2012] Leitch, A.E.; Lucas, C.D.; Marwick, J.A.; Duffin, R.; Haslett, C.; Rossi, A.G. Cyclin-dependent kinases 7 and 9 specifically regulate neutrophil transcription and their inhibition drives apoptosis to promote resolution of inflammation (2012), Cell Death Differ., 19, 1950-1961.
[Ngompaza-Diarra 2012] Ngompaza-Diarra, J.; Bettayeb, K.; Gresh, N.; Meijer, L.; Oumata, N. Synthesis and biological evaluation of selective and potent cyclin-dependent kinase inhibitors (2012), Eur. J. Med. Chem., 56, 210-216.
[Moshe 2011] Moshe, Y.; Bar-On, O.; Ganoth, D.; Hershko, A. Regulation of the action of early mitotic inhibitor 1 on the anaphase-promoting complex/cyclosome by cyclin-dependent kinases (2011), J. Biol. Chem., 286, 16647-16657.
[Cuomo 2011] Cuomo, M.E.; Platt, G.M.; Pearl, L.H.; Mittnacht, S. Cyclin-cyclin-dependent kinase regulatory response is linked to substrate recognition (2011), J. Biol. Chem., 286, 9713-9725.
[Hisanaga 2010] Hisanaga, S.; Endo, R. Regulation and role of cyclin-dependent kinase activity in neuronal survival and death (2010), J. Neurochem., 115, 1309-1321.
[Rovnak 2012] Rovnak, J.; Brewster, C.D.; Quackenbush, S.L. Retroviral cyclin enhances cyclin-dependent kinase-8 activity (2012), J. Virol., 86, 5742-5751.
[Menoyo 2013] Menoyo, S.; Ricco, N.; Bru, S.; Hernandez-Ortega, S.; Escote, X.; Aldea, M.; Clotet, J. Phosphate-activated cyclin-dependent kinase stabilizes G1 cyclin to trigger cell cycle entry (2013), Mol. Cell. Biol., 33, 1273-1284.
[Hizli 2013] Hizli, A.A.; Chi, Y.; Swanger, J.; Carter, J.H.; Liao, Y.; Welcker, M.; Ryazanov, A.G.; Clurman, B.E. Phosphorylation of eukaryotic elongation factor 2 (eEF2) by cyclin A-cyclin-dependent kinase 2 regulates its inhibition by eEF2 kinase (2013), Mol. Cell. Biol., 33, 596-604.
[Gaamouche 2010] Gaamouche, T.; Manes, C.L.; Kwiatkowska, D.; Berckmans, B.; Koumproglou, R.; Maes, S.; Beeckman, T.; Vernoux, T.; Doonan, J.H.; Traas, J.; Inze, D.; De Veylder, L. Cyclin-dependent kinase activity maintains the shoot apical meristem cells in an undifferentiated state (2010), Plant J., 64, 26-37.
[Abreu 2013] Abreu, C.M.; Kumar, R.; Hamilton, D.; Dawdy, A.W.; Creavin, K.; Eivers, S.; Finn, K.; Balsbaugh, J.L.; OConnor, R.; Kiely, P.A.; Shabanowitz, J.; Hunt, D.F.; Grenon, M.; Lowndes, N.F. Site-specific phosphorylation of the DNA damage response mediator rad9 by cyclin-dependent kinases regulates activation of checkpoint kinase 1 (2013), PLoS Genet., 9, e1003310.
[Liberal 2012] Liberal, V.; Martinsson-Ahlzen, H.S.; Liberal, J.; Spruck, C.H.; Widschwendter, M.; McGowan, C.H.; Reed, S.I. Cyclin-dependent kinase subunit (Cks) 1 or Cks2 overexpression overrides the DNA damage response barrier triggered by activated oncoproteins (2012), Proc. Natl. Acad. Sci. USA, 109, 2754-2759.
[Chen 2013] Chen, N.; Yang, H.; Niu, J.; Liu, S. Determination of kinetic parameters and structure-activity relationships of ginsenosides as inhibitors of cyclin-dependent kinase 5/p25 using ultra-pressure liquid chromatography with triple quadrupole tandem mass spectrometry (2013), Rapid Commun. Mass Spectrom., 27, 985-992.
[Harashima 2016] Harashima, H.; Dissmeyer, N.; Hammann, P.; Nomura, Y.; Kramer, K.; Nakagami, H.; Schnittger, A. Modulation of plant growth in vivo and identification of kinase substrates using an analog-sensitive variant of cyclin-dependent kinase A;1 (2016), BMC Plant Biol., 16, 209.